TP53 mutation
KEGG variant 7157v1, Homo sapiens
Type: 
Gene: TP53  cellular tumor antigen p53 isoform a

Variations
mutation R175H; ClinVar: 12374; dbSNP: rs28934578
mutation R248Q; ClinVar: 12356; dbSNP: rs11540652
mutation R273H; ClinVar: 12366; dbSNP: rs28934576
mutation R248W; ClinVar: 12347; dbSNP: rs121912651
mutation G245S; ClinVar: 12365; dbSNP: rs28934575
mutation R273C; ClinVar: 43594; dbSNP: rs121913343
mutation R282W; ClinVar: 12364; dbSNP: rs28934574
mutation G245D; ClinVar: 12355; dbSNP: rs121912656
mutation Y220C; ClinVar: 127819; dbSNP: rs121912666
mutation C176S; ClinVar: 376570; dbSNP: rs967461896
mutation L257Q; ClinVar: 12372; dbSNP: rs28934577

Networks
Transcription (cancer) (nt06240)
Colorectal cancer (nt06260)
Gastric cancer (nt06261)
Pancreatic cancer (nt06262)
Hepatocellular carcinoma (nt06263)
Bladder cancer (nt06265)
Non-small cell lung cancer (nt06266)
Small cell lung cancer (nt06267)
Melanoma (nt06268)
Basal cell carcinoma (nt06269)
Breast cancer (nt06270)
Endometrial cancer (nt06271)
Glioma (nt06273)
Thyroid cancer (nt06274)
Chronic myeloid leukemia (nt06276)

Diseases
Chronic myeloid leukemia (H00004)
Small cell lung cancer (H00013)
Non-small cell lung cancer (H00014)
Gastric cancer (H00018)
Pancreatic cancer (H00019)
Colorectal cancer (H00020)
Bladder cancer (H00022)
Endometrial cancer (H00026)
Breast cancer (H00031)
Thyroid cancer (H00032)
Melanoma (H00038)
Basal cell carcinoma (H00039)
Glioma (H00042)
Hepatocellular carcinoma (H00048)

Drugs that target it
Rezatapopt: D12982

References
Freed-Pastor WA and Prives C. Mutant p53: one name, many proteins. Genes Dev 26:1268-86 (2012) doi:10.1101/gad.190678.112
Muller PA and Vousden KH. Mutant p53 in cancer: new functions and therapeutic opportunities. Cancer Cell 25:304-17 (2014) doi:10.1016/j.ccr.2014.01.021
Vautier G et al. p53 mutations in british patients with hepatocellular carcinoma: clustering in genetic hemochromatosis. Gastroenterology 117:154-60 (1999) doi:10.1016/S0016-5085(99)70562-7
